Possible Homo sapiens genes, matched automatically to the figure's text: ATM, IL1B, IL6, IL9, IL10, IL13, IL24
Possible Mus musculus genes, matched automatically to the figure's text: Atm, Apk, Il1b, Il6, Il9, Il10, Il13, Il24

Caption: Cross-talk between activation of the DDR and the IR upon infection with genotoxin-producing bacteria. Infection with genotoxin-producing bacteria induce DDR activation. However, presence of damaged DNA will also be perceived as dangerous and trigger the host immune response, resulting in either pro-inflammatory or anti-inflammatory outcomes. Three events are linked to the pro-inflammatory profile of bacterial genotoxins (BGTX): (i) ATM-dependent NFκB activation and parallel MAPK p38 phosphorylation and consequent production of pro-inflammatory cytokines: IL1β, IL6, IL8, and TNFα; (ii) formation of micronuclei, which activates the cGAS-STING pathway, leading to secretion of type I IFN; (iii) acquisition of a senescence-associated inflammatory phenotype (SASP) leading to secretion of IL6, IL8, IL24, MCP-1, and MMP3. These pro-inflammatory cytokines will mainly coordinate activation of Th1 and Th17 responses. The anti-inflammatory properties of BTGXs are associated with: (i) ATM-dependent activation of T regulatory cells, alternatively activated macrophages (AAM) and Th2 cytokines (IL5, IL9, IL10, and IL13); (ii) induction of cell death and inhibition DCs, macrophages, and T lymphocytes activation.
Paper: Bacterial Genotoxin-Induced DNA Damage and Modulation of the Host Immune Microenvironment. Océane C.B. Martin, et al. Toxins (Basel). 2020 Feb;12(2):63. PMC7076804, F5
Pathway figure: Cross-talk between activation of the DDR and the IR upon infection with genotoxin-producing bacteria
